Caption: The hypoxia-induced mechanism of NF-κB activation. In hypoxia, NF-κB is an important factor in the increase in HIF-1 mRNA expression, which is activated when oxygen concentration is decreased. This process occurs through multiple pathways. Like HIF-1α, IKKβ activation is inhibited by hydroxylation by PHD1. In hypoxia, PHD1 activity is reduced, which enables IKKβ activation. NF-κB activation during hypoxia also involves ROS and calcium ion mobilization into the cytoplasm. These factors cause the ubiquitination of IKKγ/NEMO, which increases IKK activity. IκBα is SUMOylated, which decreases the activity of this inhibitor of the NF-κB activation pathway. Chronic hypoxia is also associated with the activation of kinases such as p38 MAPK, ERK MAPK, and Akt/PKB, which phosphorylate NF-κB and IKKβ, thus activating this transcription factor.
Paper: Chronic and Cycling Hypoxia: Drivers of Cancer Chronic Inflammation through HIF-1 and NF-κB Activation: A Review of the Molecular Mechanisms. Jan Korbecki, et al. Int J Mol Sci. 2021 Oct;22(19):10701. PMC8509318, F3
Pathway figure: Chronic and Cycling Hypoxia: Drivers of Cancer Chronic Inflammation through HIF-1 and NFKB Activation: A Review of the Molecular Mechanisms
